# 2,4-Dichlorophenoxyacetate + H+ + 2 e- <=> 4-Chlorophenoxyacetate + Cl-
KEGG reaction R05505

[Equation]
2,4-Dichlorophenoxyacetate + H+ + 2 e- <=> 4-Chlorophenoxyacetate + Cl-

[Compounds]
H+ (C00080, H)
Cl- (C00698, Cl)
2,4-Dichlorophenoxyacetate (C03664, C8H6Cl2O3)
e- (C05359)
4-Chlorophenoxyacetate (C07088, C8H7ClO3)

[Substrate-product pairs]
2,4-Dichlorophenoxyacetate / 4-Chlorophenoxyacetate (RC00949)

[Pathways]
Chlorocyclohexane and chlorobenzene degradation (map00361)
Microbial metabolism in diverse environments (map01120)

[Enzymes]
(EC 1.97.1.-)

[Comment]
2,4-D dehalogenase
